Curated chemical-gene interactions, Comparative Toxicogenomics Database
Organism: Homo sapiens

Interactions in context:
- the compound affects the reaction [triphenyltin binds to RXRA protein] (PMID 27725436)

Compound: triphenylphosphine oxide (MeSH C063888)
